Organism: Homo sapiens

Ligands in cell-cell communication lists:
- WNT5A (Protein Wnt-5a): listed by Baccin 2019 (via LIANA), CellCall (via LIANA), CellChatDB (via LIANA), CellChatDB v2, CellPhoneDB (via LIANA), CellTalkDB, Cellinker (via LIANA), ConnectomeDB2025, EMBRACE (via LIANA), Guide to Pharmacology (via LIANA), LIANA consensus, LRdb, NicheNet v1, NicheNet v2, OmniPath ligrecextra, Pavlicev 2017, Ramilowski 2015, connectomeDB2020, iTALK; ncWNT signalling; secreted signaling; KEGG: hsa04310; secreted ligand; literature supported; stimulation; PMID 26198319, 32196115, 32103204, 21665003, 24873871, 39174501, 16273260
- WNT4 (Protein Wnt-4): listed by Baccin 2019 (via LIANA), CellCall (via LIANA), CellPhoneDB (via LIANA), CellTalkDB, ConnectomeDB2025, EMBRACE (via LIANA), Guide to Pharmacology (via LIANA), HPMR (via LIANA), LRdb, NicheNet v1, NicheNet v2, OmniPath ligrecextra, Pavlicev 2017, Qiao 2014, Ramilowski 2015, connectomeDB2020, iTALK; secreted ligand; literature supported; stimulation; PMID 15265686, 24032637, 21541287, 24873871, 31216173, 10557084
- WNT3A (Protein Wnt-3a): listed by Baccin 2019 (via LIANA), CellCall (via LIANA), CellTalkDB, ConnectomeDB2025, EMBRACE (via LIANA), Guide to Pharmacology (via LIANA), LRdb, NicheNet v1, NicheNet v2, OmniPath ligrecextra, Pavlicev 2017, Ramilowski 2015, Raredon 2019, connectomeDB2020, iTALK; secreted ligand; literature supported; stimulation; WNT; PMID 21665003, 21128903, 24873871, 30594556
- SFRP1 (Secreted frizzled-related protein 1): listed by Baccin 2019 (via LIANA), CellCall (via LIANA), CellTalkDB, Cellinker (via LIANA), EMBRACE (via LIANA), LIANA consensus, LRdb, NicheNet v2, OmniPath ligrecextra, Ramilowski 2015, connectomeDB2020, iTALK; secreted ligand; literature supported; inhibition; PMID 10347172
- CTHRC1 (Collagen triple helix repeat-containing protein 1): listed by CellTalkDB, Cellinker (via LIANA), ConnectomeDB2025, EMBRACE (via LIANA), LIANA consensus, LRdb, NicheNet v2, OmniPath ligrecextra, Ramilowski 2015, connectomeDB2020, iTALK; secreted ligand; literature supported; PMID 26198319, 32196115, 18606138
- WNT11 (Protein Wnt-11): listed by CellCall (via LIANA), CellChatDB (via LIANA), CellChatDB v2, ConnectomeDB2025, LIANA consensus, NicheNet v1, NicheNet v2, OmniPath ligrecextra; ncWNT signalling; secreted signaling; KEGG: hsa04310; predicted; stimulation; PMID 29717114, 16273260
- WNT16 (Protein Wnt-16): listed by CellCall (via LIANA), CellTalkDB, EMBRACE (via LIANA), LRdb, NicheNet v2, OmniPath ligrecextra, Ramilowski 2015, iTALK; putative; stimulation; PMID 32196115
- WNT5B (Protein Wnt-5b): listed by CellCall (via LIANA), CellChatDB (via LIANA), CellChatDB v2, NicheNet v2, OmniPath ligrecextra; ncWNT signalling; secreted signaling; KEGG: hsa04310; stimulation; PMID 16273260
- WNT1 (Proto-oncogene Wnt-1): listed by ConnectomeDB2025, NicheNet v1; predicted; PMID 24873871
- WNT10B (Protein Wnt-10b): listed by ConnectomeDB2025, NicheNet v2; PMID 24873871, 30594556, 33497493
- WNT2B (Protein Wnt-2b): listed by ConnectomeDB2025, NicheNet v2; PMID 39229119
- WNT9B (Protein Wnt-9b): listed by ConnectomeDB2025, NicheNet v2; PMID 24873871
- CD99 (CD99 antigen): listed by NicheNet v1; predicted
- D-Mannose: listed by MetaLinksDB; metabolite binding; score 608
- DSC2 (Desmocollin-2): listed by NicheNet v1; predicted
- DSG2 (Desmoglein-2): listed by NicheNet v1; predicted
- EFNB1 (Ephrin-B1): listed by NicheNet v1; predicted
- EFNB2 (Ephrin-B2): listed by NicheNet v1; predicted
- Guanosine diphosphate: listed by MetaLinksDB; metabolite binding; score 900
- Guanosine triphosphate: listed by MetaLinksDB; metabolite binding; score 900
- ICAM5 (Intercellular adhesion molecule 5): listed by NicheNet v1; predicted
- ITGB1 (Integrin beta-1): listed by NicheNet v1; predicted
- JAG2 (Protein jagged-2): listed by NicheNet v1; predicted
- L-Fucose: listed by MetaLinksDB; metabolite binding; score 608
- PCDH7 (Protocadherin-7): listed by NicheNet v1; predicted
- Palmitoleic acid: listed by MetaLinksDB; metabolite binding; score 637
- ROR1 (Inactive tyrosine-protein kinase transmembrane receptor ROR1): listed by OmniPath ligrecextra; stimulation
- ROR2 (Tyrosine-protein kinase transmembrane receptor ROR2): listed by OmniPath ligrecextra; stimulation
- RTN4 (Reticulon-4): listed by NicheNet v1; predicted
- RYK (Inactive tyrosine-protein kinase RYK): listed by OmniPath ligrecextra; stimulation
- SMOC2 (SPARC-related modular calcium-binding protein 2): listed by ConnectomeDB2025; PMID 30594556
- Sodium: listed by MetaLinksDB; metabolite binding; score 557
- Sulfate: listed by MetaLinksDB; metabolite binding; score 499
- WNT10A (Protein Wnt-10a): listed by NicheNet v2
- WNT2 (Protein Wnt-2): listed by ConnectomeDB2025; PMID 24873871
- WNT6 (Protein Wnt-6): listed by NicheNet v2
- WNT7A (Protein Wnt-7a): listed by ConnectomeDB2025; PMID 24873871
- WNT7B (Protein Wnt-7b): listed by NicheNet v2
- WNT8A (Protein Wnt-8a): listed by NicheNet v2
- WNT8B (Protein Wnt-8b): listed by NicheNet v2
- WNT9A (Protein Wnt-9a): listed by NicheNet v2
- ZNRF3 (E3 ubiquitin-protein ligase ZNRF3): listed by NicheNet v2

Receptor: FZD6
Protein name: Frizzled-6